Metals to NFKB signaling pathway
KEGG network element N01411, Homo sapiens
Type: Env factor

[Definition]
Metals -> ROS -| PTP -| SRC -> ABL -> PKD -> IKK -> NFKBIA -> NFKB

[Steps]
1) Metals (Arsenic, Cadmium, Cobalt, Chromium, Lead, Iron, Nickel) leads to ROS (Reactive oxygen species).
2) ROS inhibits PTP (ACP1, PTPN11, PTPRJ).
3) PTP inhibits SRC.
4) SRC activates ABL (ABL1, ABL2).
5) ABL activates PKD (PRKD3, PRKD2, PRKD1).
6) PKD activates IKK (CHUK+IKBKB+IKBKG).
7) IKK acts upstream of NFKBIA.
8) NFKBIA acts upstream of NFKB (NFKB1+RELA).

[Perturbants]
C06269 (Metals)  Arsenic
C01413 (Metals)  Cadmium
C19171 (Metals)  Cobalt
C06268 (Metals)  Chromium
C06696 (Metals)  Lead
C00023 (Metals)  Iron
C00291 (Metals)  Nickel

[Metabolites]
Reactive oxygen species (C22381)

[Genes]
ACP1; acid phosphatase 1 (GeneID 52)
PTPN11; protein tyrosine phosphatase non-receptor type 11 (GeneID 5781)
PTPRJ; protein tyrosine phosphatase receptor type J (GeneID 5795)
SRC; SRC proto-oncogene, non-receptor tyrosine kinase (GeneID 6714)
ABL1; ABL proto-oncogene 1, non-receptor tyrosine kinase (GeneID 25)
ABL2; ABL proto-oncogene 2, non-receptor tyrosine kinase (GeneID 27)
PRKD3; protein kinase D3 (GeneID 23683)
PRKD2; protein kinase D2 (GeneID 25865)
PRKD1; protein kinase D1 (GeneID 5587)
CHUK; component of inhibitor of nuclear factor kappa B kinase complex (GeneID 1147)
IKBKB; inhibitor of nuclear factor kappa B kinase subunit beta (GeneID 3551)
IKBKG; inhibitor of nuclear factor kappa B kinase regulatory subunit gamma (GeneID 8517)
NFKBIA; NFKB inhibitor alpha (GeneID 4792)
NFKB1; nuclear factor kappa B subunit 1 (GeneID 4790)
RELA; RELA proto-oncogene, NF-kB subunit (GeneID 5970)

[Network maps]
TNF signaling (cancer) (nt06223)

[Pathways]
Chemical carcinogenesis - reactive oxygen species (hsa05208)

[Diseases]
Renal cell carcinoma (H00021)
Prostate cancer (H00024)
Non-small cell lung cancer (H00014)
Small cell lung cancer (H00013)
Hepatocellular carcinoma (H00048)
Nasopharyngeal cancer (H00054)

[References]
Storz P. Reactive oxygen species in tumor progression. Front Biosci 10:1881-96 (2005) doi:10.2741/1667
Liou GY and Storz P. Reactive oxygen species in cancer. Free Radic Res 44:479-96 (2010) doi:10.3109/10715761003667554
Storz P et al. Protein kinase Cdelta selectively regulates protein kinase D-dependent activation of NF-kappaB in oxidative stress signaling. Mol Cell Biol 24:2614-26 (2004) doi:10.1128/MCB.24.7.2614-2626.2004
